# fadR regulon

Organism: Bacillus subtilis 168
Source: SubtiWiki

transcriptional repressor

Repressed targets (16):
Operon fadH-fadG-ykzU
  - fadH (BSU_14060), 2,4-dienoyl-CoA reductase
  - fadG (BSU_14071), unknown
  - ykzU (BSU_14072), unknown
Operon fadN-fadA-fadE
  - fadN (BSU_32840), 3-hydroxyacyl-CoA dehydrogenase (acetoacetyl-CoA)
  - fadA (BSU_32830), acetyl-CoA C-acyltransferase
  - fadE (BSU_32820), acyl-CoA dehydrogenase
- lcfB (BSU_10270), long-chain fatty-acid-CoA ligase
Operon fadM-fadN-fadA-fadE
  - fadM (BSU_32850), unknown
Operon fadF-acdA-rpoE
  - fadF (BSU_37180), unknown
  - acdA (BSU_37170), acyl-CoA dehydrogenase
  - rpoE (BSU_37160), RNA polymerase delta subunit
Operon lcfA-fadR-fadB-etfB-etfA
  - lcfA (BSU_28560), long chain acyl-CoA synthetase
  - fadR (BSU_28550), transcriptional repressor
  - fadB (BSU_28540), 3-hydroxyacyl-CoA dehydratase
  - etfB (BSU_28530), electron transfer flavoprotein (beta subunit)
  - etfA (BSU_28520), electron transfer flavoprotein (alpha subunit)

Regulator gene: transcriptional regulator of fatty acids degradation [FadR-long-chain (C14-C20) acyl-CoAs]
Function: regulation of fatty acid degradation
Locus: BSU_28550
